Organism: Rhodospirillum rubrum (strain ATCC 11170 / ATH 1.1.1 / DSM 467 / LMG 4362 / NCIMB 8255 / S1)

Sub-pathway: L-tryptophan from chorismate
Step 2 of 5: Anthranilate phosphoribosyltransferase, gene trpD (Rru_A1896), UniProt Q2RT49, EC 2.4.2.18
  N-(5-phospho-beta-D-ribosyl)anthranilate + diphosphate = 5-phospho-alpha-D-ribose 1-diphosphate + anthranilate [RHEA:11768]
  Cofactors: Mg(2+)
  Evidence for the pathway: by sequence model
Step 3 of 5: N-(5'-phosphoribosyl)anthranilate isomerase, gene trpF (Rru_A3425), UniProt Q2RNS6, EC 5.3.1.24
  N-(5-phospho-beta-D-ribosyl)anthranilate = 1-(2-carboxyphenylamino)-1-deoxy-D-ribulose 5-phosphate [RHEA:21540]
  Evidence for the pathway: by sequence model
Step 4 of 5: Indole-3-glycerol phosphate synthase, gene trpC (Rru_A1897), UniProt Q2RT48, EC 4.1.1.48
  1-(2-carboxyphenylamino)-1-deoxy-D-ribulose 5-phosphate + H(+) = (1S,2R)-1-C-(indol-3-yl)glycerol 3-phosphate + CO2 + H2O [RHEA:23476]
  Evidence for the pathway: by sequence model

Pathway: L-tryptophan biosynthesis (amino-acid biosynthesis) in Rhodospirillum rubrum (strain ATCC 11170 / ATH 1.1.1 / DSM 467 / LMG 4362 / NCIMB 8255 / S1).
